Regulon: nusA regulon
Species: Bacillus subtilis 168
Database: SubtiWiki
Description: transcription termination factor
Regulator gene: transcription translation coupling factor involved in Rho-dependent transcription termination
Function: transcription
Locus: BSU_16600

Repressed targets (7):
Operon ylxS-nusA-rnpM-rplGA-infB-ylxP-rbfA
  - ylxS (BSU_16590), unknown: attenuation
  - nusA (BSU_16600), transcription termination factor: attenuation
  - rnpM (BSU_16610), modulator of RNase P: attenuation
  - rplGA (BSU_16620), unknown: attenuation
  - infB (BSU_16630), initiation factor IF-2: attenuation
  - ylxP (BSU_16640), unknown: attenuation
  - rbfA (BSU_16650), ribosome-binding factor A: attenuation
